IGF but not the EGF signaling pathway is regulated by the NEDD4-PTEN circuitry
PTEN is a protein tyrosine phosphatase for IRS1. Yuji Shi, et al. Nat Struct Mol Biol. ;21(6):522-527. PMC4167033, F7

The IGF but not the EGF signaling pathway is regulated by the NEDD4-PTEN circuitry. Upon signaling by IGF, the IRS1 protein phosphatase activity of PTEN is antagonized by NEDD4. This mechanism accounts for the specific requirement of NEDD4 in IGF signaling but not EGF signaling. The lipid phosphatase activity of PTEN downregulates both IGF and EGF signals.

Text mining of the figure suggests these Homo sapiens genes: IGF1, EGF, IGF1R, EGFR, IRS1, PTEN, NEDD4
